Molecular biology of histidine decarboxylase and prostaglandin receptors
Molecular biology of histidine decarboxylase and prostaglandin receptors. Atsushi ICHIKAWA, et al. Proc Jpn Acad Ser B Phys Biol Sci. 2010 Oct 8;86(8):848-866. PMC3037517, Figure 1

Regulation of histamine synthesis by the post-translational processing of mouse HDC. HDC is initially translated as the precursor form, with a molecular weight of 74-kDa (74-kDa HDC). Since HDC lacks the canonical signal sequence at its N-terminus, HDC appears to be post-translationally targeted to the ER in an unidentified manner. One of the processing enzymes that are responsible for the post-translational processing of HDC was found to be caspase-9. The 53-kDa form of HDC is localized mainly in the granule fraction and possesses higher enzymatic activity. On the other hand, the 74-kDa form of HDC undergoes degradation through the ubiquitin–proteasome pathway. Histamine is synthesized in the cytosol and transported into the granules by vesicular monoamine transporter-2 (VMAT2). Stored histamine is released from the granules upon various stimuli, such as IgE-mediated antigen stimulation in mast cells. Excess amounts of histamine might be exported through organic cation transporter-3 (OCT3), which is known to be a transporter for organic cations with low affinity but high capacity. The 74-kDa HDC is the dominant form in the cells lacking histamine granules, such as macrophages, whereas the 53-kDa HDC is detected in the granule-containing cells, such as mast cells and neutrophils.
